Eugenol
Aedes aegypti, Comparative Toxicogenomics Database, MeSH D005054

Effects on cell and tissue processes:
- [Piperonyl Butoxide results in increased susceptibility to Eugenol] which results in decreased glutathione derivative biosynthetic process, in Tissues (PMID 22679869)
